Organism: Saccharomyces cerevisiae S288C
Source: YHTP2008, clusters from affinity purification and mass spectrometry

Subunits:
- MTF2
- SLS1

Complex: High-throughput cluster 361